4 reactions in ModelSEED biochemistry, ordered through shared intermediates.

1. L-Tryptophan decarboxy-lyase (rxn00484): L-Tryptophan + H+ => CO2 + Tryptamine. EC 4.1.1.105, 4.1.1.28
2. Tryptamine:oxygen oxidoreductase(deaminating) (rxn01564): H2O + O2 + Tryptamine => NH3 + H2O2 + Indoleacetaldehyde. EC 1.4.3.22, 1.4.3.4, 1.4.3.6
3. Indole-3-acetaldehyde:NAD+ oxidoreductase (rxn01937): H2O + NAD + Indoleacetaldehyde => NADH + 2 H+ + Indoleacetate. EC 1.2.1.3; dG'0 -8.6 +/- 0.4 kcal/mol (eQuilibrator)
4. indole-3-ethanol:NADP+ oxidoreductase (rxn01939): NADP + Tryptophol <=> NADPH + H+ + Indoleacetaldehyde. EC 1.1.1.191, 1.1.1.2; dG'0 6.9 +/- 0.3 kcal/mol (eQuilibrator)

The MetaCyc pathway above is L-tryptophan degradation X (mammalian, via tryptamine).
Classes: L-tryptophan Degradation; Proteinogenic Amino Acid Degradation; Amino Acid Degradation; Degradation/Utilization/Assimilation